Ddx60: innate immunity interactions
Curated in InnateDB. Organism: Mus musculus.

Complex of 45 interactors (physical association; Oasl1 dna, Irf7 dna, Fgl2 dna, Ccl5 dna, Edil3 dna, Hist1h2bb dna, Il10 dna, Rsad2 dna, Ccrn4l dna, Mx1 dna, Cd72 dna, Ifih1 dna, Cmpk2 dna, Zfp583 dna, Cbr2 dna, Oas3 dna, Mx2 dna, Gpr85 dna, Ifi27l2a dna, Bank1 dna, Olfr1230 dna, Oasl2 dna, Il27 dna, Stard6 dna, Ddx60 dna, Ddhd1 dna, Nusap1 dna, Nt5c3 dna, Rtp4 dna, Mrto4 dna, Cenpw dna, Htr2a dna, Siglec1 dna, Fbxo39 dna, Rad51 dna, Usp18 dna, Cdkn2c dna, Rdh14 dna, Plk1 dna, Ddx58 dna, Gm5129 dna, Dhx58 dna). chromatin immunoprecipitation assay, macrophage, bone marrow, PMID 22982991